penicillin breakdown in Escherichia coli ABU 83972
Subsystem of iECABU_c1320, a genome-scale metabolic model of Escherichia coli ABU 83972. It holds 2 reactions and 4 genes.

1. Penicillin transport via outer membrane porin (PENGt1)
   Penicillin G [extracellular space] <-> Penicillin G [periplasm]
   Genes: phoE or ompF or ompN or ECABU_c25510

2. 6 aminopenicillanic acid transport via outer membrane porin (6APAt1)
   6 Aminopenicillanic acid [extracellular space] <-> 6 Aminopenicillanic acid [periplasm]
   Genes: phoE or ompF or ompN or ECABU_c25510